Organism: Mus musculus
Source: CORUM 5.0

Subunits:
Bmal1
Cdk9
Ddx5
Dhx9
Ncbp1
Per2
Per3
Polr2a

Complex: Per complex